RHEA:17813: tagaturonate reductase

Enzyme classification: EC 1.1.1.58, tagaturonate reductase
Equation: D-altronate + NAD(+) = keto-D-tagaturonate + NADH + H(+)
Left side:
- D-altronate: CHEBI:17360; formula C6H11O7, charge -1; SMILES O=C([O-])[C@@H](O)[C@H](O)[C@H](O)[C@H](O)CO
- NAD(+) [NAD(1−)]: CHEBI:57540; formula C21H26N7O14P2, charge -1; SMILES NC(=O)c1ccc[n+]([C@@H]2O[C@H](COP(=O)([O-])OP(=O)([O-])OC[C@H]3O[C@@H](n4cnc5c(N)ncnc54)[C@H](O)[C@@H]3O)[C@@H](O)[C@H]2O)c1
Right side:
- keto-D-tagaturonate [D-tagaturonate]: CHEBI:17886; formula C6H9O7, charge -1; SMILES O=C([O-])[C@@H](O)[C@H](O)[C@H](O)C(=O)CO
- NADH [NADH(2−)]: CHEBI:57945; formula C21H27N7O14P2, charge -2; SMILES NC(=O)C1=CN([C@@H]2O[C@H](COP(=O)([O-])OP(=O)([O-])OC[C@H]3O[C@@H](n4cnc5c(N)ncnc54)[C@H](O)[C@@H]3O)[C@@H](O)[C@H]2O)C=CC1
- H(+) [hydron]: CHEBI:15378; formula H, charge 1; SMILES [H+]
Reaction SMILES (left to right): O=C([O-])[C@@H](O)[C@H](O)[C@H](O)[C@H](O)CO.NC(=O)C1=CC=C[N+]([C@@H]2O[C@H](COP(=O)([O-])OP(=O)([O-])OC[C@H]3O[C@@H](N4C=NC5=C4N=CN=C5N)[C@H](O)[C@@H]3O)[C@@H](O)[C@H]2O)=C1>>O=C([O-])[C@@H](O)[C@H](O)[C@H](O)C(=O)CO.NC(=O)C1=CN([C@@H]2O[C@H](COP(=O)([O-])OP(=O)([O-])OC[C@H]3O[C@@H](N4C=NC5=C4N=CN=C5N)[C@H](O)[C@@H]3O)[C@@H](O)[C@H]2O)C=CC1.[H+]
Status: approved, chemically balanced.
Gene Ontology function: GO:0009026 tagaturonate reductase activity
Cross-references: EcoCyc ALTRO-OXIDOREDUCT-RXN; MetaCyc ALTRO-OXIDOREDUCT-RXN; KEGG R02555

Enzymes curated in Swiss-Prot (38 proteins, 38 organisms):
- Bacillus subtilis (strain 168): uxaB, Altronate oxidoreductase (O34354; by sequence model)
- Bacteroides thetaiotaomicron (strain ATCC 29148 / DSM 2079 / JCM 5827 / CCUG 10774 / NCTC 10582 / VPI-5482 / E50): uxaB, Altronate oxidoreductase (Q8A9J0; by sequence model)
- Citrobacter koseri (strain ATCC BAA-895 / CDC 4225-83 / SGSC4696): uxaB, Altronate oxidoreductase (A8AGR0; by sequence model)
- Clostridium acetobutylicum (strain ATCC 824 / DSM 792 / JCM 1419 / IAM 19013 / LMG 5710 / NBRC 13948 / NRRL B-527 / VKM B-1787 / 2291 / W): uxaB, Altronate oxidoreductase (Q97L67; by sequence model)
- Cronobacter sakazakii (strain ATCC BAA-894) (Enterobacter sakazakii): uxaB, Altronate oxidoreductase (A7MPR2; by sequence model)
- Enterobacter sp. (strain 638): uxaB, Altronate oxidoreductase (A4WAF9; by sequence model)
- Escherichia coli (strain 55989 / EAEC): uxaB, Altronate oxidoreductase (B7L7M1; by sequence model)
- Escherichia coli (strain ATCC 8739 / DSM 1576 / NBRC 3972 / NCIMB 8545 / WDCM 00012 / Crooks): uxaB, Altronate oxidoreductase (B1IRT9; by sequence model)
- Escherichia coli (strain K12 / MC4100 / BW2952): uxaB, Altronate oxidoreductase (C4ZWT8; by sequence model)
- Escherichia coli (strain K12): uxaB, Altronate oxidoreductase (P0A6L7)
- Escherichia coli (strain SE11): uxaB, Altronate oxidoreductase (B6IAS4; by sequence model)
- Escherichia coli (strain SMS-3-5 / SECEC): uxaB, Altronate oxidoreductase (B1LF94; by sequence model)
- Escherichia coli (strain UTI89 / UPEC): uxaB, Altronate oxidoreductase (Q1RBP6; by sequence model)
- Escherichia coli O127:H6 (strain E2348/69 / EPEC): uxaB, Altronate oxidoreductase (B7URP8; by sequence model)
- Escherichia coli O139:H28 (strain E24377A / ETEC): uxaB, Altronate oxidoreductase (A7ZLX7; by sequence model)
- Escherichia coli O157:H7: uxaB, Altronate oxidoreductase (P0A6L8)
- Escherichia coli O157:H7 (strain EC4115 / EHEC): uxaB, Altronate oxidoreductase (B5Z1X8; by sequence model)
- Escherichia coli O17:K52:H18 (strain UMN026 / ExPEC): uxaB, Altronate oxidoreductase (B7N4U6; by sequence model)
- Escherichia coli O1:K1 / APEC: uxaB, Altronate oxidoreductase (A1ABA1; by sequence model)
- Escherichia coli O45:K1 (strain S88 / ExPEC): uxaB, Altronate oxidoreductase (B7MMY5; by sequence model)
- Escherichia coli O6:K15:H31 (strain 536 / UPEC): uxaB, Altronate oxidoreductase (Q0THR7; by sequence model)
- Escherichia coli O7:K1 (strain IAI39 / ExPEC): uxaB, Altronate oxidoreductase (B7NIJ4; by sequence model)
- Escherichia coli O8 (strain IAI1): uxaB, Altronate oxidoreductase (B7LZC3; by sequence model)
- Escherichia coli O9:H4 (strain HS): uxaB, Altronate oxidoreductase (A8A074; by sequence model)
- Escherichia fergusonii (strain ATCC 35469 / DSM 13698 / CCUG 18766 / IAM 14443 / JCM 21226 / LMG 7866 / NBRC 102419 / NCTC 12128 / CDC 0568-73): uxaB, Altronate oxidoreductase (B7LRD0; by sequence model)
- Halalkalibacterium halodurans (strain ATCC BAA-125 / DSM 18197 / FERM 7344 / JCM 9153 / C-125) (Bacillus halodurans): uxaB, Altronate oxidoreductase (Q9KFI7; by sequence model)
- Klebsiella pneumoniae subsp. pneumoniae (strain ATCC 700721 / MGH 78578): uxaB, Altronate oxidoreductase (A6T900; by sequence model)
- Klebsiella variicola (strain 342) (Klebsiella pneumoniae): uxaB, Altronate oxidoreductase (B5XQU5; by sequence model)
- Pectobacterium atrosepticum (strain SCRI 1043 / ATCC BAA-672) (Erwinia carotovora subsp. atroseptica): uxaB, Altronate oxidoreductase (Q6D9G9; by sequence model)
- Pectobacterium carotovorum subsp. carotovorum (strain PC1): uxaB, Altronate oxidoreductase (C6DKE8; by sequence model)
- Phocaeicola vulgatus (strain ATCC 8482 / DSM 1447 / JCM 5826 / CCUG 4940 / NBRC 14291 / NCTC 11154) (Bacteroides vulgatus): uxaB, Altronate oxidoreductase (A6L4U5; by sequence model)
- Shigella flexneri: uxaB, Altronate oxidoreductase (Q83RE1)
- Shigella flexneri serotype 5b (strain 8401): uxaB, Altronate oxidoreductase (Q0T4K8; by sequence model)
- Shigella sonnei (strain Ss046): uxaB, Altronate oxidoreductase (Q3Z1Q7; by sequence model)
- Yersinia enterocolitica serotype O:8 / biotype 1B (strain NCTC 13174 / 8081): uxaB, Altronate oxidoreductase (A1JR24; by sequence model)
- Yersinia pestis: uxaB, Altronate oxidoreductase (Q8ZIC5; by sequence model)
- Yersinia pestis (strain Pestoides F): uxaB, Altronate oxidoreductase (A4THM0; by sequence model)
- Yersinia pestis bv. Antiqua (strain Nepal516): uxaB, Altronate oxidoreductase (Q1CMJ9; by sequence model)

Literature: PMID:14401695, PMID:6296052
